ModelSEED biochemistry: compounds

8,20-dihydroxy-(5Z,9E,11Z,14Z)-eicosatetraenoate (cpd41691): formula C20H31O4, charge -1; SMILES O=C([O-])CCC/C=C\CC(O)/C=C/C=C\C/C=C\CCCCCO; InChIKey AEHUQHOABRTKBQ-CXUYTRDMSA-M; synonyms (+/-)8,20-diHETE; (5Z,9E,11Z,14Z)-8,20-dihydroxyicosa-5,9,11,14-tetraenoate; (5Z,9E,11Z,14Z)-8,20-dihydroxyicosatetraenoate; 8,20-diHETE; 8,20-dihydroxy-5Z,9E,11Z,14Z-eicosatetraenoate; 8,20-dihydroxy-5Z,9E,11Z,14Z-icosatetraenoate; MetaCyc 8-20-DiHETE; ChEBI 90717; reaction: O2 + 8-hydroxy-(5Z,9E,11Z,14Z)-eicosatetraenoate + reduced [NADPH--hemoprotein reductase] <=> H2O + H+ + 8,20-dihydroxy-(5Z,9E,11Z,14Z)-eicosatetraenoate + oxidized [NADPH--hemoprotein reductase] (rxn52668)
12,20-dihydroxy-(5Z,8Z,10E,14Z)-eicosatetraenoate (cpd41693): formula C20H31O4, charge -1; SMILES O=C([O-])CCC/C=C\C/C=C\C=C\C(O)C/C=C\CCCCCO; InChIKey NUPDGIJXOAHJRW-LNESKJDXSA-M; synonyms (+/-)12,20-diHETE; (5Z,8Z,10E,14Z)-12,20-dihydroxyicosa-5,8,10,14-tetraenoate; (5Z,8Z,10E,14Z)-12,20-dihydroxyicosatetraenoate; 12,20-diHETE; 12,20-dihydroxy-(5Z,8Z,10E,14Z)-icosatetraenoate; MetaCyc 12-20-diHETE; ChEBI 90719; reaction: O2 + 12-hydroxy-(5Z,8Z,10E,14Z)-eicosatetraenoate + reduced [NADPH--hemoprotein reductase] <=> H2O + H+ + 12,20-dihydroxy-(5Z,8Z,10E,14Z)-eicosatetraenoate + oxidized [NADPH--hemoprotein reductase] (rxn52669)
20-hydroxy-6-trans-leukotriene B4 (cpd41696): formula C20H31O5, charge -1; SMILES O=C([O-])CCC[C@H](O)/C=C/C=C/C=C/[C@H](O)C/C=C\CCCCCO; InChIKey PTJFJXLGRSTECQ-BILTVKSSSA-M; synonyms (5S,12R,20)-trihydroxy-(6E,8E,10E,14Z)-eicosatetraenoate; (5S,12R,20)-trihydroxy-(6E,8E,10E,14Z)-icosatetraenoate; (5S,6E,8E,10E,12R,14Z)-5,12,20-trihydroxyicosa-6,8,10,14-tetraenoate; (5S,6E,8E,10E,12R,14Z)-5,12,20-trihydroxyicosatetraenoate; 20-hydroxy-6-trans-LTB4(1-); ChEBI 90732; reaction: O2 + 6-trans-leukotriene B4 + reduced [NADPH--hemoprotein reductase] <=> H2O + H+ + 20-hydroxy-6-trans-leukotriene B4 + oxidized [NADPH--hemoprotein reductase] (rxn52672)
5-hydroxy-(6E,8Z,11Z,14Z,17Z)-eicosapentaenoate (cpd41697): formula C20H29O3, charge -1; SMILES CC/C=C\C/C=C\C/C=C\C/C=C\C=C\C(O)CCCC(=O)[O-]; InChIKey FTAGQROYQYQRHF-FCWZHQICSA-M; synonyms (+/-)5-HEPE; (6E,8Z,11Z,14Z,17Z)-5-hydroxyicosa-6,8,11,14,17-pentaenoate; (6E,8Z,11Z,14Z,17Z)-5-hydroxyicosapentaenoate; 5-HEPE; MetaCyc 5-HEPE; ChEBI 90737; reaction: O2 + 5-hydroxy-(6E,8Z,11Z,14Z,17Z)-eicosapentaenoate + reduced [NADPH--hemoprotein reductase] <=> H2O + H+ + 5,20-dihydroxy-(6E,8Z,11Z,14Z,17Z)-eicosapentaenoate + oxidized [NADPH--hemoprotein reductase] (rxn52800)
N-acetyl-D-glucosaminyl-N-acetylmuramoyl-L-alanyl-D-glutamyl-6-carboxy-L-lysyl-D-alanine (cpd41698): formula C37H59N7O21, charge -2; SMILES CC(=O)N[C@H]1[C@H](O[C@H]2[C@H](O[C@H](C)C(=O)N[C@@H](C)C(=O)N[C@H](CCC(=O)N[C@@H](CCCC([NH3+])C(=O)[O-])C(=O)N[C@H](C)C(=O)[O-])C(=O)[O-])[C@@H](NC(C)=O)C(O)O[C@@H]2CO)O[C@H](CO)[C@@H](O)[C@@H]1O; InChIKey BLHSZJFFDPSTHR-AFKGLOGUSA-L; synonyms beta-GlcNAc-(1->4)-MurNAc-L-Ala-gamma-D-Glu-6-carboxy-L-Lys-D-Ala(2-); ChEBI 90762; reaction: H2O + N-acetyl-D-glucosaminyl-N-acetylmuramoyl-L-alanyl-D-glutamyl-6-carboxy-L-lysyl-D-alanine <=> D-Alanine + N-acetyl-D-glucosaminyl-N-acetylmuramoyl-L-alanyl-D-glutamyl-6-carboxy-L-lysyl (rxn52674)
N-acetyl-D-glucosaminyl-N-acetylmuramoyl-L-alanyl-D-glutamyl-6-carboxy-L-lysyl (cpd41699): formula C34H54N6O20, charge -2; SMILES CC(=O)N[C@H]1[C@H](O[C@H]2[C@H](O[C@H](C)C(=O)N[C@@H](C)C(=O)N[C@H](CCC(=O)N[C@@H](CCCC([NH3+])C(=O)[O-])C(=O)[O-])C(=O)[O-])[C@@H](NC(C)=O)C(O)O[C@@H]2CO)O[C@H](CO)[C@@H](O)[C@@H]1O; InChIKey YYHVEOZOKOAOKS-WGSAIHTNSA-L; synonyms beta-GlcNAc-(1->4)-MurNAc-L-Ala-gamma-D-Glu-6-carboxy-L-Lys(2-); ChEBI 90763; reaction: H2O + N-acetyl-D-glucosaminyl-N-acetylmuramoyl-L-alanyl-D-glutamyl-6-carboxy-L-lysyl-D-alanine <=> D-Alanine + N-acetyl-D-glucosaminyl-N-acetylmuramoyl-L-alanyl-D-glutamyl-6-carboxy-L-lysyl (rxn52674)
octanoyl-3-O-[alpha-D-galactosyl-(1->6)-beta-D-galactosyl]-sn-glycerol (cpd41700): formula C15H26O13R2, charge 0; SMILES *OC[C@H](CO[C@@H]1O[C@H](CO[C@H]2O[C@H](CO)[C@H](O)[C@H](O)[C@H]2O)[C@H](O)[C@H](O)[C@H]1O)O*; ChEBI 90768; reaction: H2O + 1,2-dioctanoyl-3-O-[alpha-D-galactosyl-(1->6)-beta-D-galactosyl]-sn-glycerol <=> H+ + octanoate + octanoyl-3-O-[alpha-D-galactosyl-(1->6)-beta-D-galactosyl]-sn-glycerol (rxn52675)
octanoyl-3-(beta-D-galactosyl)-sn-glycerol (cpd41701): formula C9H16O8R2, charge 0; SMILES *OC[C@H](CO[C@@H]1O[C@H](CO)[C@H](O)[C@H](O)[C@H]1O)O*; synonyms monooctanoyl-3-(beta-D-galactosyl)-sn-glycerol; ChEBI 90769; reaction: H2O + 1,2-dioctanoyl-3-O-beta-D-galactosyl-sn-glycerol <=> H+ + octanoate + octanoyl-3-(beta-D-galactosyl)-sn-glycerol (rxn52676)
long chain acyl-3-O-beta-D-galactosyl-sn-glycerol (cpd41702): formula C9H16O8R2, charge 0; SMILES *OC[C@H](CO[C@@H]1O[C@H](CO)[C@H](O)[C@H](O)[C@H]1O)O*; ChEBI 90770; reaction: H2O + MGDG <=> Carboxylic acid + H+ + long chain acyl-3-O-beta-D-galactosyl-sn-glycerol (rxn52677)
long chain acyl-3-O-[alpha-D-galactosyl-(1->6)-beta-D-galactosyl]-sn-glycerol (cpd41704): formula C15H26O13R2, charge 0; SMILES *OC[C@H](CO[C@@H]1O[C@H](CO[C@H]2O[C@H](CO)[C@H](O)[C@H](O)[C@H]2O)[C@H](O)[C@H](O)[C@H]1O)O*; ChEBI 90774; reaction: H2O + long chain 1,2-diacyl-3-O-[alpha-D-galactosyl-(1->6)-beta-D-galactosyl]-sn-glycerol <=> Carboxylic acid + H+ + long chain acyl-3-O-[alpha-D-galactosyl-(1->6)-beta-D-galactosyl]-sn-glycerol (rxn52679)
(18R)-hydroxy-(5Z,8Z,11Z,14Z)-eicosatetraenoate (cpd41705): formula C20H31O3, charge -1; SMILES CC[C@@H](O)CC/C=C\C/C=C\C/C=C\C/C=C\CCCC(=O)[O-]; InChIKey PPCHNRUZQWLEMF-LFFPGIGVSA-M; synonyms (18R)-hydroxyarachidonate; (5Z,8Z,11Z,14Z,18R)-16-hydroxyeicosa-5,8,11,14-tetraenoate; (5Z,8Z,11Z,14Z,18R)-18-hydroxyicosa-5,8,11,14-tetraenoate; (5Z,8Z,11Z,14Z,18R)-18-hydroxyicosatetraenoate; 18(R)-HETE; 18(R)-hydroxy-(5Z,8Z,11Z,14Z)-eicosatetraenoate; MetaCyc CPD-24578; ChEBI 90790; reaction: O2 + Arachidonate + reduced [NADPH--hemoprotein reductase] <=> H2O + H+ + (18R)-hydroxy-(5Z,8Z,11Z,14Z)-eicosatetraenoate + oxidized [NADPH--hemoprotein reductase] (rxn52684)
19-hydroxyprostaglandin H2 (cpd41711): formula C20H31O6, charge -1; SMILES CC(O)CCC[C@H](O)/C=C/[C@@H]1[C@@H](C/C=C\CCCC(=O)[O-])[C@@H]2C[C@H]1OO2; InChIKey MTVPUJQVDLAVML-AHYYGCRPSA-M; synonyms (5Z)-7-{(1R,4S,5R,6R)-6-[(1E,3S)-3,7-dihydroxyoct-1-en-1-yl]-2,3-dioxabicyclo[2.2.1]heptan-5-yl}hept-5-enoate; ChEBI 90797; reaction: O2 + Prostaglandin H2 + reduced [NADPH--hemoprotein reductase] <=> H2O + H+ + 19-hydroxyprostaglandin H2 + oxidized [NADPH--hemoprotein reductase] (rxn52688)
19-hydroxyprostaglandin H1 (cpd41713): formula C20H33O6, charge -1; SMILES CC(O)CCC[C@H](O)/C=C/[C@@H]1[C@@H](CCCCCCC(=O)[O-])[C@@H]2C[C@H]1OO2; InChIKey WIWFIKCSWKFLRM-UZTSRZBGSA-M; synonyms 7-{(1R,4S,5R,6R)-6-[(1E,3S)-3,7-dihydroxyoct-1-en-1-yl]-2,3-dioxabicyclo[2.2.1]heptan-5-yl}heptanoate; ChEBI 90801; reaction: O2 + prostaglandin H1 + reduced [NADPH--hemoprotein reductase] <=> H2O + H+ + 19-hydroxyprostaglandin H1 + oxidized [NADPH--hemoprotein reductase] (rxn52690)
(5S,11R)-dihydroxy-(6E,8Z,12E,14Z)-eicosatetraenoate (cpd41714): formula C20H31O4, charge -1; SMILES CCCCC/C=C\C=C\[C@H](O)C/C=C\C=C\[C@@H](O)CCCC(=O)[O-]; InChIKey GVBURXXHWSCJSI-ZZHGHEOFSA-M; synonyms (5S,6E,8Z,11R,12E,14Z)-5,11-dihydroxyicosa-6,8,12,14-tetraenoate; (5S,6E,8Z,11R,12E,14Z)-5,11-dihydroxyicosatetraenoate; 5(S),11(R)-diHETE; MetaCyc CPD-24613; ChEBI 90810; reaction: O2 + 2 H+ + 5-HETE + Donor-H2 <=> H2O + Sulfur-Acceptors + (5S,11R)-dihydroxy-(6E,8Z,12E,14Z)-eicosatetraenoate (rxn52692)
(5S,15R)-dihydroxy-(6E,8Z,11Z,13E)-eicosatetraenoate (cpd41716): formula C20H31O4, charge -1; SMILES CCCCC[C@@H](O)/C=C/C=C\C/C=C\C=C\[C@@H](O)CCCC(=O)[O-]; InChIKey UXGXCGPWGSUMNI-YLMOWEDUSA-M; synonyms (5S,6E,8Z,11Z,13E,15R)-5,15-dihydroxyicosa-6,8,11,13-tetraenoate; (5S,6E,8Z,11Z,13E,15R)-5,15-dihydroxyicosatetraenoate; 5(S),15(R)-diHETE; MetaCyc CPD-24614; ChEBI 90812; reaction: O2 + 2 H+ + 5-HETE + Donor-H2 <=> H2O + Sulfur-Acceptors + (5S,15R)-dihydroxy-(6E,8Z,11Z,13E)-eicosatetraenoate (rxn52694)
(11R)-hydroxy-(5Z,8Z,12E,14Z,17Z)-eicosapentaenoate (cpd41720): formula C20H29O3, charge -1; SMILES CC/C=C\C/C=C\C=C\[C@H](O)C/C=C\C/C=C\CCCC(=O)[O-]; InChIKey IDEHSDHMEMMYIR-DJWFCICMSA-M; synonyms (11R)-hydroxy-(5Z,8Z,12E,14Z,17Z)-icosapentaenoate; (5Z,8Z,11R,12E,14Z,17Z)-11-hydroxyicosa-5,8,12,14,17-pentaenoate; (5Z,8Z,11R,12E,14Z,17Z)-11-hydroxyicosapentaenoate; 11(R)-HEPE; MetaCyc CPD-24597; ChEBI 90820; reaction: O2 + 2 H+ + Eicosapentaenoic acid + Donor-H2 <=> H2O + Sulfur-Acceptors + (11R)-hydroxy-(5Z,8Z,12E,14Z,17Z)-eicosapentaenoate (rxn53026)
15-hydroperoxy-(5Z,8Z,11Z,13E)-eicosatetraenoate (cpd41721): formula C20H31O4, charge -1; SMILES CCCCCC(/C=C/C=C\C/C=C\C/C=C\CCCC(=O)[O-])OO; InChIKey BFWYTORDSFIVKP-USWFWKISSA-M; synonyms (+/-)15-HpETE; (5Z,8Z,11Z,13E)-15-hydroperoxyicosa-5,8,11,13-tetraenoate; (5Z,8Z,11Z,13E)-15-hydroperoxyicosatetraenoate; 15-HpETE; 15-hydroperoxy-(5Z,8Z,11Z,13E)-icosatetraenoate; MetaCyc 15-HPETE; ChEBI 90821; reaction: O2 + Arachidonate => 15-hydroperoxy-(5Z,8Z,11Z,13E)-eicosatetraenoate (rxn52698)
5-hydroperoxy-(6E,8Z,11Z,14Z)-eicosatetraenoate (cpd41722): formula C20H31O4, charge -1; SMILES CCCCC/C=C\C/C=C\C/C=C\C=C\C(CCCC(=O)[O-])OO; InChIKey JNUUNUQHXIOFDA-XTDASVJISA-M; synonyms (+/-)HpETE; (6E,8Z,11Z,14Z)-5-hydroperoxycosa-6,8,11,14-tetraenoate; (6E,8Z,11Z,14Z)-5-hydroperoxyicosa-6,8,11,14-tetraenoate; (6E,8Z,11Z,14Z)-5-hydroperoxyicosatetraenoate; 5-HpETE; 5-hydroperoxy-(6E,8Z,11Z,14Z)-icosatetraenoate; MetaCyc 5-HPETE; ChEBI 90822; reaction: O2 + Arachidonate => 5-hydroperoxy-(6E,8Z,11Z,14Z)-eicosatetraenoate (rxn52701)
13-hydroperoxy-(9Z,11E)-octadecadienoate (cpd41723): formula C18H31O4, charge -1; SMILES CCCCCC(/C=C/C=C\CCCCCCCC(=O)[O-])OO; InChIKey JDSRHVWSAMTSSN-BSZOFBHHSA-M; synonyms (+/-)13-HpODE; (9Z,11E)-13- hydroperoxyoctadeca-9,11-dienoate; (9Z,11E)-13-hydroperoxyoctadeca-9,11-dienoate; (9Z,11E)-13-hydroperoxyoctadecadienoate; 13-HpODE; MetaCyc 13-HPODE; ChEBI 90823; reaction: O2 + Linoleate => 13-hydroperoxy-(9Z,11E)-octadecadienoate (rxn52702)
13R-hydroxy-(7Z,10Z,14E,16Z,19Z)-docosapentaenoate (cpd41724): formula C22H33O3, charge -1; SMILES CC/C=C\C/C=C\C=C\[C@H](O)C/C=C\C/C=C\CCCCCC(=O)[O-]; InChIKey FYXSGJODUCMLMK-RFPXNJKWSA-M; synonyms (7Z,10Z,13R,14E,16Z,19Z)-13-hydroxydocosa-7,10,14,16,19-pentaenoate; 13R-HDPA(1-); ChEBI 90824; reaction: O2 + 2 H+ + Docosapentaenoic acid + Donor-H2 <=> H2O + Sulfur-Acceptors + 13R-hydroxy-(7Z,10Z,14E,16Z,19Z)-docosapentaenoate (rxn52703)
O-(N-acetyl-beta-D-glucosaminyl)-L-serine residue (cpd41727): formula C11H19N2O7R2, charge 1; SMILES *[NH2+][C@@H](CO[C@@H]1O[C@H](CO)[C@@H](O)[C@H](O)[C@H]1NC(C)=O)C(*)=O; ChEBI 90838
ganglioside GD1c (cpd41729): formula C52H82N4O39R2, charge -2; SMILES *C(=O)N[C@@H](CO[C@@H]1O[C@H](CO)[C@@H](O[C@@H]2O[C@H](CO)[C@H](O[C@@H]3O[C@H](CO)[C@H](O)[C@H](O[C@@H]4O[C@H](CO)[C@H](O)[C@H](O[C@]5(C(=O)[O-])C[C@H](O)[C@@H](NC(C)=O)[C@H]([C@H](O)[C@@H](CO)O[C@]6(C(=O)[O-])C[C@H](O)[C@@H](NC(C)=O)[C@H]([C@H](O)[C@H](O)CO)O6)O5)[C@H]4O)[C@H]3NC(C)=O)[C@H](O)[C@H]2O)[C@H](O)[C@H]1O)[C@@H](*)O; synonyms GD1c ganglioside(2-); alpha-N-acetylneuraminosyl-(2->8)-alpha-N-acetylneuraminosyl-(2->3)-beta-D-galactosyl-(1->3)-N-acetyl-beta-D-galactosaminyl-(1->4)-beta-D-galactosyl-(1->4)-beta-D-glucosyl-(1<->1')-N-ceramide(2-); alpha-Neup5Ac-(2->8)-alpha-Neup5Ac-(2->3)-beta-D-Galp-(1->3)-beta-D-GalpNAc-(1->4)-beta-D-Galp-(1->4)-beta-D-Glcp-(1<->1')-ceramide(2-); ChEBI 90856; reaction: CMP-N-acetylneuraminate + ganglioside GM1b <=> CMP + H+ + ganglioside GD1c (rxn52716)